Olfr1015 (MGI:MGI:3030849)
GO-CAM causal activity model. Organism: Mus musculus.

Annotated activities:
- Or9g4b acts causally upstream of or within G protein-coupled receptor signaling pathway [PMID 14611657]
- Or9g4b acts causally upstream of or within sensory perception of smell [PMID 14611657]
- Or9g4b has olfactory receptor activity [PMID 14611657]
Other statements:
- Or9g4b (located in membrane) [PMID 14611657]